The Bacillus thuringiensis Vegetative Insecticidal Protein-2 (Vip2) Family (TC 1.C.106)
============================================================

Transporter Classification Database family. Class 1: Channels/Pores; subclass 1.C: Pore-Forming Toxins (Proteins and Peptides). 10 transport systems.

1.C.106.1.1  The vegetative insecticidal protein, Vip2 (448 aas)
  Example: Vip2 of Bacillus thuringiensis (G8FSA8) [Firmicutes]
  Substrates: molecule
  Protein: G8FSA8 - Vip2 - Bacillus thuringiensis - 1 TMS

1.C.106.1.2  The vegetative insecticidal protein, Vip2Ac (462 aas)
  Example: Vip2Ac of Bacillus thuringiensis (Q844J9) [Firmicutes]
  Substrates: molecule
  Protein: Q844J9 - Vip2Ac - Bacillus thuringiensis - 1 TMS
  Structures: 1QS1, 1QS2

1.C.106.1.3  The vegetative insecticida protein, Vip2A (96 aas)
  Example: Vip2A of Bacillus thuringiensis (B2LWZ0) [Firmicutes]
  Substrates: molecule
  Protein: B2LWZ0 - Vegetative insecticidal protein 2A - Bacillus thuringiensis

1.C.106.1.4  Clostridium spiroforme toxin component Sb (Sbs) of 879 aas.
  Example: Sbs of Clostridium spiroforme [Firmicutes]
  Protein: O06497 - Sa component - [Clostridium] spiroforme - 1 TMS

1.C.106.2.1  Uncharacterized protein of 1085 aas and 5 - 6 TMSs, VasX. Essential for killing of Dictyostelium discoideum (Miyata et al. 2011). May be a pore-forming toxin (Durand et al. 2014).
  Substrates: molecule

1.C.106.2.2  Uncharacterized protein of 1174 aas and 6 putative TMSs. May be a pore-forming toxin (Durand et al. 2014).
  Substrates: molecule

1.C.106.3.1  Uncharacterized protein of 1007 aas and 6 putative TMSs. May form pores in membranes (Durand et al. 2014).
  Substrates: molecule

1.C.106.3.2  Uncharacterized protein of 978 aas and 4 - 6 TMSs. May be a pore-forming toxin (Durand et al. 2014).
  Substrates: molecule

1.C.106.4.1  ADP-ribosyltransferase toxin AexT (ExoS, YopE) of 453 aas (Cisz et al. 2008).
  Example: AexT of Pseudomonas aeruginosa
  Protein: Q51449 - ADP-ribosyltransferase toxin AexT - Pseudomonas aeruginosa

1.C.106.4.2  Exoenzyme T, ExoT of 453 aas. 74% identical to ExoS (TC# 1.C.106.4.1). ExoS and ExoT properties have been reviewed (Barbieri and Sun 2004). ExoT causes apoptosis in the target cell (Wood et al. 2015).
  Example: ExoT of Pseudomonas aeruginosa
  Protein: exoT (Q9I788) - Exoenzyme T - Pseudomonas aeruginosa (strain ATCC 15692 / DSM 22644 / CIP 104116 / JCM 14847 / LMG 12228 / 1C / PRS 101 / PAO1)
  Structures: 4JMF, 6GNN, 6JNP